A mathematical model


Species
- CYP2D6: symbol species_0; initial 0; Ensembl ENSG00000100197
- CYP3A5: symbol species_1; initial 0; Ensembl ENSG00000106258
- cis-4-hydroxytamoxifen: symbol species_2; initial 0; PubChem 449459
- trans-4-Sulfoxytamoxifen: symbol species_3; initial 0
- CYP3A4: symbol species_4; initial 0; Ensembl ENSG00000160868
- CYP2D6: symbol species_5; initial 0; Ensembl ENSG00000100197
- CYP2C19: symbol species_6; initial 0; Ensembl ENSG00000165841
- aae63: symbol species_7; initial 0
- FMO3: symbol species_8; initial 0; Ensembl ENSG00000007933
- PAP: symbol species_9; initial 0; HMDB HMDB0000061
- bb8f3: symbol species_10; initial 0
- N-desmethyltamoxifen: symbol species_11; initial 0; PubChem 3032890
- 4-hydroxy-N-desmethyltamoxifen: symbol species_12; initial 0; PubChem 3035980
- alpha-hydroxy-N-desmethyltamoxifen: symbol species_13; initial 0; PubChem 10474509
- trans-N-desmethyltamoxifen-O-glucuronide: symbol species_14; initial 0
- CYP2C9: symbol species_15; initial 0; Ensembl ENSG00000138109
- cis-N-desmethyltamoxifen-O-glucuronide: symbol species_16; initial 0
- SSRI: symbol species_17; initial 0; CHEBI:50949
- UGT1A4: symbol species_18; initial 0; GeneID 54657
- cis-4-hydroxytamoxifen-N-glucuronide: symbol species_19; initial 0
- bb9b1: symbol species_20; initial 0
- CYP2E1: symbol species_21; initial 0; Ensembl ENSG00000130649
- bf7b2: symbol species_22; initial 0
- trans-4-hydroxytamoxifen-N-glucuronide: symbol species_23; initial 0
- SULT1A1: symbol species_24; initial 0; Ensembl ENSG00000196502
- Alcohol metabolism: symbol species_25; initial 0
- c54c4: symbol species_26; initial 0
- SULT2A1: symbol species_27; initial 0; Ensembl ENSG00000105398
- trans-tamoxifen-4-O-glucuronide: symbol species_28; initial 0
- N,N-didesmethyltamoxifen: symbol species_29; initial 0; PubChem 3036172
- SULT2A1: symbol species_30; initial 0; Ensembl ENSG00000105398
- SULT1E1: symbol species_31; initial 0; Ensembl ENSG00000109193
- alpha-hydroxytamoxifen: symbol species_32; initial 0; HMDB HMDB0060585
- CYP1B1: symbol species_33; initial 0; Ensembl ENSG00000138061
- PAPS: symbol species_34; initial 0; PubChem 10214
- CYP2C9: symbol species_35; initial 0; Ensembl ENSG00000138109
- CYP2C8: symbol species_36; initial 0; Ensembl ENSG00000138115
- SULT1E1: symbol species_37; initial 0; Ensembl ENSG00000109193
- deamino-hydroxytamoxifen: symbol species_38; initial 0; PubChem 3033897
- UGT2B15: symbol species_39; initial 0; Ensembl ENSG00000196620
- UGT1A10: symbol species_40; initial 0; GeneID 54575
- CYP3A4: symbol species_41; initial 0; Ensembl ENSG00000160868
- CYP3A5: symbol species_42; initial 0; Ensembl ENSG00000106258
- CYP1A2: symbol species_43; initial 0; Ensembl ENSG00000140505
- trans-tamoxifen: symbol species_44; initial 0; HMDB HMDB0014813
- Metabolite: symbol species_45; initial 0; CHEBI:25212
- c2245: symbol species_46; initial 0
- d6d9f: symbol species_47; initial 0
- MCF-7 cell proliferation: symbol species_48; initial 0
- cis-4-hydroxy-N-desmethyltamoxifen: symbol species_49; initial 0
- SULT2A1: symbol species_50; initial 0; Ensembl ENSG00000105398
- db8a0: symbol species_51; initial 0
- SULT1A1: symbol species_52; initial 0; Ensembl ENSG00000196502
- CYP3A4: symbol species_53; initial 0; Ensembl ENSG00000160868
- CYP2A6: symbol species_54; initial 0; Ensembl ENSG00000255974
- cis-tamoxifen-4-O-glucuronide: symbol species_55; initial 0
- d007f: symbol species_56; initial 0
- tamoxifen-N-glucuronide: symbol species_57; initial 0; PubChem 5460873
- CYP2C19: symbol species_58; initial 0; Ensembl ENSG00000165841
- CYP3A4: symbol species_59; initial 0; Ensembl ENSG00000160868
- trans-4-hydroxytamoxifen: symbol species_60; initial 0; PubChem 5352135
- Tamoxifen-N-oxide: symbol species_61; initial 0; PubChem 3033895
- CYP3A4: symbol species_62; initial 0; Ensembl ENSG00000160868
- UGT2B7: symbol species_63; initial 0; GeneID 7364
- FMO1: symbol species_64; initial 0; Ensembl ENSG00000010932
- CYP2C19: symbol species_65; initial 0; Ensembl ENSG00000165841
- UGT1A8: symbol species_66; initial 0; GeneID 54576
- CYP1A1: symbol species_67; initial 0; Ensembl ENSG00000140465
- CYP2D6: symbol species_68; initial 0; Ensembl ENSG00000100197

Reactions
1. a3193 (biochemical reaction): N-desmethyltamoxifen => 4-hydroxy-N-desmethyltamoxifen
   catalyst: CYP2D6 (species_5)
2. bc133: SSRI => CYP2D6 (species_5)
3. f0883 (biochemical reaction): trans-4-hydroxytamoxifen => trans-tamoxifen-4-O-glucuronide
   catalyst: bb9b1
4. c2a28 (biochemical reaction): trans-4-hydroxytamoxifen => trans-4-hydroxytamoxifen-N-glucuronide
   catalyst: UGT1A4
5. a7864 (biochemical reaction): trans-tamoxifen => tamoxifen-N-glucuronide
   catalyst: UGT1A4
6. e271f (biochemical reaction): alpha-hydroxytamoxifen => Metabolite
   catalyst: SULT2A1 (species_50)
7. aa6b8 (biochemical reaction): 4-hydroxy-N-desmethyltamoxifen => trans-N-desmethyltamoxifen-O-glucuronide
8. dfef3 (biochemical reaction): trans-tamoxifen => N-desmethyltamoxifen
   catalyst: d6d9f
9. b858f (biochemical reaction): cis-4-hydroxytamoxifen => cis-tamoxifen-4-O-glucuronide
   catalyst: UGT2B15
10. c5500 (biochemical reaction): N-desmethyltamoxifen => N,N-didesmethyltamoxifen
   catalyst: CYP3A4 (species_4)
11. b6777 (biochemical reaction): trans-4-hydroxytamoxifen => 4-hydroxy-N-desmethyltamoxifen
   catalyst: aae63
12. c830e (biochemical reaction): N,N-didesmethyltamoxifen => deamino-hydroxytamoxifen
13. f46cc (biochemical reaction): trans-4-hydroxytamoxifen <=> cis-4-hydroxytamoxifen
   catalyst: bb8f3
14. eb5d0 (biochemical reaction): PAPS => PAP
15. ad632 (biochemical reaction): trans-tamoxifen => Tamoxifen-N-oxide
   catalyst: c2245
16. f122f (biochemical reaction): Tamoxifen-N-oxide => trans-tamoxifen
   catalyst: bf7b2
17. e9f8c (biochemical reaction): N-desmethyltamoxifen => alpha-hydroxy-N-desmethyltamoxifen
   catalyst: CYP3A4 (species_4)
18. fb9fa (biochemical reaction): 4-hydroxy-N-desmethyltamoxifen <=> cis-4-hydroxy-N-desmethyltamoxifen
19. ec13e (biochemical reaction): PAPS => PAP
20. e7761 (biochemical reaction): trans-tamoxifen => alpha-hydroxytamoxifen
   catalyst: CYP3A4 (species_4)
21. d6cfb: trans-4-hydroxytamoxifen => MCF-7 cell proliferation
22. fa474: 4-hydroxy-N-desmethyltamoxifen => MCF-7 cell proliferation
23. a5695: SSRI => CYP2D6 (species_5)
24. c3ae4 (biochemical reaction): trans-tamoxifen => trans-4-hydroxytamoxifen
   catalysts: CYP2D6 (species_5), d007f
25. b6cf1 (biochemical reaction): trans-4-hydroxytamoxifen => trans-4-Sulfoxytamoxifen
   catalyst: c54c4
26. c4734 (biochemical reaction): cis-4-hydroxytamoxifen => cis-4-hydroxytamoxifen-N-glucuronide
   catalyst: UGT1A4
27. a7eeb (biochemical reaction): cis-4-hydroxy-N-desmethyltamoxifen => cis-N-desmethyltamoxifen-O-glucuronide
28. beda0 (biochemical reaction): cis-4-hydroxytamoxifen => trans-4-Sulfoxytamoxifen
   catalyst: db8a0
29. c3229 (catalysis): deamino-hydroxytamoxifen => Alcohol metabolism

This is WP691 (SBML model, repository egonw/xenobiotic-metabolism).

Publication: PMID 15135306, PMID 17186017, PMID 17765940, PMID 19250197, PMID 16480962

Tamoxifen (TMX), sold under the brand name Nolvadex among others, is a medication that is used to prevent breast cancer in women and treat breast cancer in women and men.[1] It is also being studied for other types of cancer[1]. Tamoxifen is currently used for the treatment of both early and advanced estrogen receptor (ER)-positive (ER+) breast cancer in pre- and post-menopausal women[2]. Additionally, it is the most common hormone treatment for male breast cancer.
[1]: https://www.cancer.gov/about-cancer/treatment/drugs/tamoxifencitrate [2]: Jordan, V. Craig. "A current view of tamoxifen for the treatment and prevention of breast cancer." British journal of pharmacology 110.2 (1993): 507-517. Metabolic Process
[INHIBITION:d6cfb] Curved connections are not supported. [ARROW:eb5d0] Curved connections are not supported. [ARROW:ec13e] Curved connections are not supported. [INHIBITION:fa474] Curved connections are not supported. [Label:ba0ab] Label cannot be part of reaction. Tranforming to Unknown [Label:c6aad] Label cannot be part of reaction. Tranforming to Unknown